A glycan

## Properties
- Mass: 1169.1
- Composition: (Gal)1 (GalNAc)1 (GlcNAc)1 (Neu5Ac)2

The glycan described above: (Gal)1 (GalNAc)1 (GlcNAc)1 (Neu5Ac)2
KEGG glycan G05661

## Cross-references
- CCSD
- GlyTouCan: G55700PF
- JCGGDB: JCGG-STR011826
